Pathway figure: Cellular response to IFNs
Paper: Interaction of hepatitis C virus with the type I interferon system. Friedemann Weber. World J Gastroenterol. 2007 Sep 28;13(36):4818-4823. PMC4611759, F2
Automatic matches of the figure's words to Homo sapiens gene names (unchecked): TYK2, JAK1, ADAR, STAT1

Caption: Cellular response to IFNs. Newly synthesized IFN-α/β binds to its cognate receptor (IFNAR) and activates the expression of numerous IFN-stimulated genes (ISGs) via the JAK/STAT pathway. ADAR, P56, OAS and PKR are IFN-stimulated gene products with antiviral properties against HCV. The SOCS and PIAS proteins negatively regulate the IFN-induced signaling pathway at different stages.
